Reaction: H+ + 3-Hydroxybenzoate <-> H+ + 3-Hydroxybenzoate (SABIO-RK)

Klebsiella pneumoniae: enzyme, mhbT (Q5EXK5). Source: MhbT is a specific transporter for 3-hydroxybenzoate uptake by Gram-negative bacteria (PMID 22729544).
  H+ + 3-Hydroxybenzoate => 3-Hydroxybenzoate + H+; rate law Michaelis-Menten; 30 °C; concentration(3-Hydroxybenzoate) 0 to 4e-05 M, Km(3-Hydroxybenzoate) 5.57e-06 ± 1.1e-07 M, Vmax 3.058e-07 ± 3e-09 mol s^-1 g^-1
  H+ + 3-Hydroxybenzoate => 3-Hydroxybenzoate + H+; rate law Michaelis-Menten; recombinant; 30 °C; Vmax 2.008e-07 ± 3e-09 mol s^-1 g^-1, Km(3-Hydroxybenzoate) 4.92e-06 ± 8e-08 M, concentration(3-Hydroxybenzoate) 0 to 4e-05 M
  H+ + 3-Hydroxybenzoate => H+ + 3-Hydroxybenzoate; rate law Michaelis-Menten; recombinant; 30 °C; Km(3-Hydroxybenzoate) 4.36e-06 ± 1.2e-07 M, Vmax 1.533e-08 ± 1e-09 mol s^-1 g^-1, concentration(3-Hydroxybenzoate) 0 to 4e-05 M